SynGO synapse annotation of Stx1a
GO-CAM causal activity model. Organism: Rattus norvegicus.
Rationale: The authors show by combination of immunoblotting with functional assay (glutamate release assay) that Botulinum neurotoxin C1 is able to cleave specifically membrane-bound syntaxin-1 and this leads to inhibition of neurotransmitter release. 4/9/2017 Pim - Glutamate release from synaptosomal preparations measured with a photospectrometric assay.. Experimental description: Materials and Methods: Preparation and incubation of subcellular fractions Synaptosomeswerepreparedasdescribedpreviouslybymeansofdiferential and Ficoll-gradient centrifugation (Fischer von Mollard etal., 1991; McMahonetal.,1992) In addition, the fig. 1 and fig.2 legends.

Annotated activities:
1. activity of Stx1a [PMID 7901002]
   part of: synaptic vesicle exocytosis (occurs in glutamatergic synapse (part of cerebral cortex)) [PMID 7901002]

Gene products: Stx1a